MNXR100258: L-glutamine transport via ABC system

Reaction: H(+) [side 1] + L-glutamine [side 1] + ADP [side 1] + phosphate [side 1] = L-glutamine [side 2] + ATP [side 1] + H2O [side 1]
Mass and charge balanced. Transport between compartments.
Compounds:
- H(+) (MNXM1; mnx:PROTON), H, charge 1, SMILES [H+]
- L-glutamine (MNXM37; chebi:58359), C5H10N2O3, charge 0, SMILES NC(=O)CC[C@H]([NH3+])C(=O)[O-]
- ADP (MNXM40333; chebi:456216), C10H12N5O10P2, charge -3, SMILES NC1=NC=NC2=C1N=CN2[C@@H]1O[C@H](COP(=O)([O-])OP(=O)([O-])[O-])[C@@H](O)[C@H]1O
- phosphate (MNXM9; chebi:43474), HO4P, charge -2, SMILES [H]OP(=O)([O-])[O-]
- ATP (MNXM3; chebi:30616), C10H12N5O13P3, charge -4, SMILES NC1=NC=NC2=C1N=CN2[C@@H]1O[C@H](COP(=O)([O-])OP(=O)([O-])OP(=O)([O-])[O-])[C@@H](O)[C@H]1O
- H2O (WATER; mnx:WATER), H2O, charge 0, SMILES [H]O[H]
EC numbers: 3.6.3.21 (Transferred entry: 7.4.2.1); 7.4.2.1 (ABC-type polar-amino-acid transporter)

The same reaction in each source database:
- BiGG GLNabc (L-glutamine transport via ABC system): ADP C10H12N5O10P2 [cytosol] + L-Glutamine [cytosol] + H+ [cytosol] + Phosphate [cytosol] = ATP C10H12N5O13P3 [cytosol] + H2O H2O [cytosol] + L-Glutamine [extracellular]
- BiGG GLNabcpp (L-glutamine transport via ABC system (periplasm)): ADP C10H12N5O10P2 [cytosol] + L-Glutamine [cytosol] + H+ [cytosol] + Phosphate [cytosol] = ATP C10H12N5O13P3 [cytosol] + H2O H2O [cytosol] + L-Glutamine [periplasm]
- MetaCyc ABC-12-RXN: ATP [inside] + L-glutamine [outside] + H2O [inside] => ADP [inside] + phosphate [inside] + L-glutamine [inside] + H+ [inside]
- ModelSEED rxn05155 (ATP phosphohydrolase (polar-amino-acid-importing); 3.6.3.21-RXN.ce.metaexp.GLN_GLN; ABC-12-RXN.cp; L-Glutamine-ABC transport; L-glutamine transport via ABC system; L-glutaminetransportviaABCsystem; histidine permease; polar-amino-acid-transporting ATPase): H2O [inside] + ATP [inside] + L-Glutamine [outside] = ADP [inside] + Phosphate [inside] + L-Glutamine [inside] + H+ [inside]
- ModelSEED rxn05196 (Glutamine-ABC transport): H2O [inside] + ATP [inside] + Glutamine [outside] = ADP [inside] + Phosphate [inside] + H+ [inside] + Glutamine [inside]
- ModelSEED rxn08624 (ABC-12-RXN.cp; ATP phosphohydrolase (polar-amino-acid-importing); L-Glutamine-ABC transport; L-glutamine transport via ABC system; L-glutaminetransportviaABCsystem; histidine permease; polar-amino-acid-transporting ATPase): H2O [inside] + ATP [inside] + L-Glutamine [outside] = ADP [inside] + Phosphate [inside] + L-Glutamine [inside] + H+ [inside]
- ModelSEED rxn11101 (ABC-12-RXN.cp; ATP phosphohydrolase (polar-amino-acid-importing); L-Glutamine-ABC transport; L-glutamine transport via ABC system; L-glutaminetransportviaABCsystem; histidine permease; polar-amino-acid-transporting ATPase; rbs_305): H2O [inside] + ATP [inside] + L-Glutamine [outside] = ADP [inside] + Phosphate [inside] + L-Glutamine [inside] + H+ [inside]
- ModelSEED rxn11233 (glutamine ABC transporter permease and substrate binding protein PROTEIN; rll_164): H2O [inside] + ATP [inside] + Glutamine [outside] = ADP [inside] + Phosphate [inside] + L-Glutamine [inside] + H+ [inside]
- VMH GLNabc: Water [cytosol] + ATP [cytosol] + L-glutamine [extracellular] => h [cytosol] + ADP [cytosol] + hydrogenphosphate [cytosol] + L-glutamine [cytosol]
- VMH GLNabcpp: Water [cytosol] + ATP [cytosol] + L-glutamine [periplasm] => h [cytosol] + ADP [cytosol] + hydrogenphosphate [cytosol] + L-glutamine [cytosol]
